CD74 (Homo sapiens): relations recorded in Comparative Toxicogenomics Database
Gene-to-gene relations here were derived automatically, often by joining two papers through a shared chemical. They need not mean that one gene acts on the other.

CD74 has its expression controlled by IFNG; NOG [PMID 27188386]; PPARA [PMID 19710929].
CD74 is affected by 8-Br-cAMP [PMID 22079614]; Arsenic Trioxide [PMID 20458559]; BKM120 [PMID 36139627]; CGP 52608 [PMID 28238834]; CH-223191 [PMID 28655636]; FREE Fe [PMID 20368581]; Iron [PMID 20368581]; Selenium [PMID 19244175]; acetylsalicylic acid [PMID 15928584]; aflatoxin B1 [PMID 27153756, 30157460]; all-trans-retinoic acid [PMID 33167477]; aristolochic acid A [PMID 33212167]; arsenite(3-) [PMID 23974009]; benzo[a]pyrene [PMID 21569818, 27901495, 32234424]; bergomottin [PMID 18818744]; bisphenol A [PMID 30903817]; bupropion [PMID 25811541]; cadmium atom [PMID 36602393]; caffeine [PMID 35688186]; clothianidin [PMID 31626844]; cyclosporin A [PMID 25562108]; dimethyl fumarate [PMID 30021835]; dorsomorphin [PMID 27188386]; doxorubicin [PMID 19915844, 25896364, 29803840, 36227756]; entinostat [PMID 27188386].
CD74 is affected by ethanol [PMID 29432896]; gold molecular entity [PMID 34973136]; hydroxychloroquine [PMID 28863153]; ivermectin [PMID 32959892]; lead(0) [PMID 19921347]; luteolin [PMID 18818744]; methotrexate [PMID 28863153]; nickel sulfate [PMID 22714537]; nobiletin [PMID 18818744]; panobinostat [PMID 26272509, 27188386]; paracetamol [PMID 29067470]; pevonedistat [PMID 24634471]; pirinixic acid [PMID 19710929]; potassium chromate [PMID 22714537]; quercetin [PMID 18818744]; quercitrin [PMID 25193878]; sodium arsenite [PMID 12634122, 22714537, 30021835]; sodium tungstate [PMID 26164860]; sotorasib [PMID 36139627]; sulfasalazine [PMID 28863153]; sulforaphane [PMID 26833863]; tamibarotene [PMID 17229644]; temozolomide [PMID 31758290]; trametinib [PMID 36139627]; trichostatin A [PMID 15901671, 24935251, 27188386].
CD74 is affected by trimethoprim [PMID 25811541]; tris(2-butoxyethyl) phosphate [PMID 29024780]; valproic acid [PMID 15901671, 23179753, 25979313]; vorinostat [PMID 26941288, 27188386]; zoledronic acid [PMID 24714768].
CD74 is in a complex with RORA.